Relations of Homo sapiens SLC29A1 in PathBank, through Pathway Commons
Pathway Commons derived these pairs by rule from the database's reactions. Any PMIDs belong to those reactions, and may not test the pair.

SLC29A1 catalyses a step that follows the step catalysed by SCN5A; SCNN1A; SCNN1B; SCNN1D; SCNN1G; SLC12A1; SLC12A3; SLC1A1; SLC38A4; SLC3A2; SLC5A5; SLC6A20; SLC7A6; SLC7A7; SLC8A1; SNTA1; SNTB1; SNTB2.
SLC29A1 catalyses a step that precedes the step catalysed by CHRNA4; CHRNB2; SCN10A; SCN1B; SCN5A; SCNN1A; SCNN1B; SCNN1D; SCNN1G; SLC12A1; SLC12A3; SLC1A1; SLC38A4; SLC3A2; SLC6A2; SLC6A20; SLC6A3; SLC6A4; SLC7A6; SLC7A7; SLC8A1; SLC9A1; SNTA1; SNTB1; SNTB2.